RHOA
Type: protein
Organism: Homo sapiens
Identifier: P61586
Protein name: Transforming protein RhoA

Curated causal relations that act on it:
COMMD5 (COMM domain-containing protein 5) up-regulates the activity of RHOA (indirect).
  Evidence (PMID 30021164; Homo sapiens): We found that RhoA activity is decreased following COMMD5 depletion, suggesting that COMMD5 regulates cytoskeleton organization through RhoA signaling.We found that RhoA activity is decreased following COMMD5 depletion, suggesting that COMMD5 regulates cytoskeleton organization through RhoA signaling. However, the dynamics of Rho GTPase activities are highly complex and tightly regulated in order to achieve their specific subcellular localization (Marjoram et al., 2014); thus, the mechanism by which COMMD5 directly or indirectly regulates the activity of RhoA needs to be investigated further.

TGFBR1 (TGF-beta receptor type-1) up-regulates the activity of RHOA.
  Evidence (PMID 19726546; Homo sapiens): Thus, TGF-_1 rapidly stimulates activity of both RhoA and Rac1 and this activation requires ALK5/T_RI kinase activity.

ADGRG1 (Adhesion G protein-coupled receptor G1) up-regulates the activity of RHOA by binding.
  Evidence (PMID 24949629): Like many other adhesion GPCRs, GPR56 is cleaved via a GPCR autoproteolysis-inducing (GAIN) domain into N- and C-terminal fragments (GPR56N and GPR56C);   We demonstrate that ligand binding releases GPR56N from the membrane-bound GPR56C and triggers the association of GPR56C with lipid rafts and RhoA activation.

CHRNA7 (Neuronal acetylcholine receptor subunit alpha-7) up-regulates the activity of RHOA by binding.
  Evidence (PMID 27167578): Here, we demonstrate a role for α7 nAChR/G protein interaction in the activation of the small (monomeric) RhoA GTPase leading to cytoskeletal changes during neurite growth. Treatment of PC12 cells with the α7 nAChR agonist choline or PNU-282987 was associated with an increase in RhoA activity and an inhibition in neurite growth.

DAAM1 (Disheveled-associated activator of morphogenesis 1) up-regulates the activity of RHOA by binding.
  Evidence (PMID 19365405; Homo sapiens): B-catenin-independent wnt signaling can activate rho family gtpases through at least two mechanisms: (1) direct activation of rac1 by dvl;and (2) activation of rhoa via dvl-associated activator of morphogenesis-1 (daam1), possibly through the weak-similarity guaninenucleotide exchange factor (wgef)1.

DVL1 (Segment polarity protein dishevelled homolog DVL-1) up-regulates the activity of RHOA by binding.
  Evidence (PMID 27571105; Homo sapiens): Although there are other activators of PCP, Wnt5a can activate the PCP pathway by forming a complex with Fzd and Ror2 receptors, activating DVL, which in turn activates Rho-family small GTPases, including RhoA and Rac, and their downstream effectors, Rho-associated protein kinase (ROCK), the actin-binding protein, Filamin A and c-Jun N-terminal protein kinase (JNK)

FZD3 (Frizzled-3) up-regulates the activity of RHOA by binding.
  Evidence (PMID 20828404; Homo sapiens): Upon ligand binding, non-canonical wnt signaling controls tissue polarity and cell movement through the activation of rhoa, c-jun n-terminal kinase (jnk), and nemo-like kinase (nlk) signaling cascades.

GNA12 (Guanine nucleotide-binding protein subunit alpha-12) up-regulates RHOA by binding.
  Evidence (PMID 23450633; Homo sapiens): Ga12/13 recruitment of rho-gefs causes rhoa activation and f-actin assembly, which promotes lats1/lat2 inactivation by an unknown, but myosin-independent mechanism.

GNA13 (Guanine nucleotide-binding protein subunit alpha-13) up-regulates RHOA by binding.
  Evidence (PMID 23450633; Homo sapiens): Ga12/13 recruitment of rho-gefs causes rhoa activation and f-actin assembly, which promotes lats1/lat2 inactivation by an unknown, but myosin-independent mechanism.

GNAQ (Guanine nucleotide-binding protein G(q) subunit alpha) up-regulates RHOA by binding.
  Evidence (PMID 17606614; Homo sapiens): Recently, the dbl-family guanine nucleotide exchange factor (gef) p63rhogef/geft has been described as a novel mediator of galpha(q/11) signaling to rhoa based on its ability to synergize with galpha(q/11) resulting in enhanced rhoa signaling in cells.

RAP1GDS1 (Rap1 GTPase-GDP dissociation stimulator 1) up-regulates RHOA by binding.
  Evidence (PMID 21242305; Homo sapiens): Smggds is a guanine nucleotide exchange factor that specifically activates rhoa and rhoc

OPHN1 (Oligophrenin-1) up-regulates the activity of RHOA as a GTPase-activating protein.
  Evidence (PMID 12932438; Homo sapiens, neuron): OPHN-1 colocalized with the actin cytoskeleton in neuronal and glial cells. We have previously shown that OPHN1 stimulates GTPases activity of RhoA, Cdc42, and Rac1 in vitro

AKAP13 (A-kinase anchor protein 13) up-regulates the activity of RHOA as a guanine nucleotide exchange factor.
  Evidence (PMID 32203420; Homo sapiens, HEK-293 cell): We therefore developed a screening-compatible live-cell imaging assay, using FRET-based biosensors for the prototype GTPases RHOA, RAC1 and CDC4215,19,20 (Extended Data Fig. 2 and Supplementary Note 1) We found catalytic activities for 45/75 RhoGEFs and 48/63 RhoGAPs  Our data thus not only reveal extensive promiscuity among regulators, but also that the inactivating RhoGAPs are less selective than the activating RhoGEFs (p-value=0.02)(Supplementary Table 2).

ARHGEF1 (Rho guanine nucleotide exchange factor 1) up-regulates RHOA as a guanine nucleotide exchange factor.
  Evidence (PMID 10836144; Homo sapiens, muscle, smooth muscle): Rhogefs catalyze the exchange of gdp for gtp and thereby activate rho.

ARHGEF1 (Rho guanine nucleotide exchange factor 1) up-regulates the activity of RHOA as a guanine nucleotide exchange factor.
  Evidence (PMID 32203420; Homo sapiens, HEK-293 cell): We therefore developed a screening-compatible live-cell imaging assay, using FRET-based biosensors for the prototype GTPases RHOA, RAC1 and CDC4215,19,20 (Extended Data Fig. 2 and Supplementary Note 1) We found catalytic activities for 45/75 RhoGEFs and 48/63 RhoGAPs  Our data thus not only reveal extensive promiscuity among regulators, but also that the inactivating RhoGAPs are less selective than the activating RhoGEFs (p-value=0.02)(Supplementary Table 2).

ARHGEF10 (Rho guanine nucleotide exchange factor 10) up-regulates the activity of RHOA as a guanine nucleotide exchange factor.
  Evidence (PMID 32203420; Homo sapiens, HEK-293 cell): We therefore developed a screening-compatible live-cell imaging assay, using FRET-based biosensors for the prototype GTPases RHOA, RAC1 and CDC4215,19,20 (Extended Data Fig. 2 and Supplementary Note 1) We found catalytic activities for 45/75 RhoGEFs and 48/63 RhoGAPs  Our data thus not only reveal extensive promiscuity among regulators, but also that the inactivating RhoGAPs are less selective than the activating RhoGEFs (p-value=0.02)(Supplementary Table 2).

ARHGEF11 (Rho guanine nucleotide exchange factor 11) up-regulates the activity of RHOA as a guanine nucleotide exchange factor.
  Evidence (PMID 32203420; Homo sapiens, HEK-293 cell): We therefore developed a screening-compatible live-cell imaging assay, using FRET-based biosensors for the prototype GTPases RHOA, RAC1 and CDC4215,19,20 (Extended Data Fig. 2 and Supplementary Note 1) We found catalytic activities for 45/75 RhoGEFs and 48/63 RhoGAPs  Our data thus not only reveal extensive promiscuity among regulators, but also that the inactivating RhoGAPs are less selective than the activating RhoGEFs (p-value=0.02)(Supplementary Table 2).

ARHGEF12 (Rho guanine nucleotide exchange factor 12) up-regulates the activity of RHOA as a guanine nucleotide exchange factor.
  Evidence (PMID 32203420; Homo sapiens): We therefore developed a screening-compatible live-cell imaging assay, using FRET-based biosensors for the prototype GTPases RHOA, RAC1 and CDC4215,19,20 (Extended Data Fig. 2 and Supplementary Note 1) We found catalytic activities for 45/75 RhoGEFs and 48/63 RhoGAPs  Our data thus not only reveal extensive promiscuity among regulators, but also that the inactivating RhoGAPs are less selective than the activating RhoGEFs (p-value=0.02)(Supplementary Table 2).

ARHGEF12 (Rho guanine nucleotide exchange factor 12) up-regulates RHOA as a guanine nucleotide exchange factor.
  Evidence (PMID 11094164; Homo sapiens, leukemia cell): Here, we show that larg can activate rho in vivo

ARHGEF15 (Rho guanine nucleotide exchange factor 15) up-regulates the activity of RHOA as a guanine nucleotide exchange factor.
  Evidence (PMID 32203420; Homo sapiens, HEK-293 cell): We therefore developed a screening-compatible live-cell imaging assay, using FRET-based biosensors for the prototype GTPases RHOA, RAC1 and CDC4215,19,20 (Extended Data Fig. 2 and Supplementary Note 1) We found catalytic activities for 45/75 RhoGEFs and 48/63 RhoGAPs  Our data thus not only reveal extensive promiscuity among regulators, but also that the inactivating RhoGAPs are less selective than the activating RhoGEFs (p-value=0.02)(Supplementary Table 2).

ARHGEF17 (Rho guanine nucleotide exchange factor 17) up-regulates the activity of RHOA as a guanine nucleotide exchange factor.
  Evidence (PMID 32203420; Homo sapiens, HEK-293 cell): We therefore developed a screening-compatible live-cell imaging assay, using FRET-based biosensors for the prototype GTPases RHOA, RAC1 and CDC4215,19,20 (Extended Data Fig. 2 and Supplementary Note 1) We found catalytic activities for 45/75 RhoGEFs and 48/63 RhoGAPs  Our data thus not only reveal extensive promiscuity among regulators, but also that the inactivating RhoGAPs are less selective than the activating RhoGEFs (p-value=0.02)(Supplementary Table 2).

ARHGEF19 (Rho guanine nucleotide exchange factor 19) up-regulates the activity of RHOA as a guanine nucleotide exchange factor.
  Evidence (PMID 32203420; Homo sapiens, HEK-293 cell): We therefore developed a screening-compatible live-cell imaging assay, using FRET-based biosensors for the prototype GTPases RHOA, RAC1 and CDC4215,19,20 (Extended Data Fig. 2 and Supplementary Note 1) We found catalytic activities for 45/75 RhoGEFs and 48/63 RhoGAPs  Our data thus not only reveal extensive promiscuity among regulators, but also that the inactivating RhoGAPs are less selective than the activating RhoGEFs (p-value=0.02)(Supplementary Table 2).

ARHGEF2 (Rho guanine nucleotide exchange factor 2) up-regulates the activity of RHOA as a guanine nucleotide exchange factor.
  Evidence (PMID 32203420; Homo sapiens, HEK-293 cell): We therefore developed a screening-compatible live-cell imaging assay, using FRET-based biosensors for the prototype GTPases RHOA, RAC1 and CDC4215,19,20 (Extended Data Fig. 2 and Supplementary Note 1) We found catalytic activities for 45/75 RhoGEFs and 48/63 RhoGAPs  Our data thus not only reveal extensive promiscuity among regulators, but also that the inactivating RhoGAPs are less selective than the activating RhoGEFs (p-value=0.02)(Supplementary Table 2).

ARHGEF25 (Rho guanine nucleotide exchange factor 25) up-regulates RHOA as a guanine nucleotide exchange factor.
  Evidence (PMID 16314529; Mus musculus, C2C12 cell, myoblast): Exogenous expression of geft promotes myogenesis ofc2c12 cells via activation of rhoa, rac1, and cdc42 and their downstream effector proteins, while a dominant negative mutant of geft inhibits this process.

ARHGEF25 (Rho guanine nucleotide exchange factor 25) up-regulates the activity of RHOA as a guanine nucleotide exchange factor.
  Evidence (PMID 32203420; Homo sapiens): We therefore developed a screening-compatible live-cell imaging assay, using FRET-based biosensors for the prototype GTPases RHOA, RAC1 and CDC4215,19,20 (Extended Data Fig. 2 and Supplementary Note 1) We found catalytic activities for 45/75 RhoGEFs and 48/63 RhoGAPs  Our data thus not only reveal extensive promiscuity among regulators, but also that the inactivating RhoGAPs are less selective than the activating RhoGEFs (p-value=0.02)(Supplementary Table 2).

ARHGEF28 (Rho guanine nucleotide exchange factor 28) up-regulates the activity of RHOA as a guanine nucleotide exchange factor.
  Evidence (PMID 32203420; Homo sapiens, HEK-293 cell): We therefore developed a screening-compatible live-cell imaging assay, using FRET-based biosensors for the prototype GTPases RHOA, RAC1 and CDC4215,19,20 (Extended Data Fig. 2 and Supplementary Note 1) We found catalytic activities for 45/75 RhoGEFs and 48/63 RhoGAPs  Our data thus not only reveal extensive promiscuity among regulators, but also that the inactivating RhoGAPs are less selective than the activating RhoGEFs (p-value=0.02)(Supplementary Table 2).

ARHGEF3 (Rho guanine nucleotide exchange factor 3) up-regulates the activity of RHOA as a guanine nucleotide exchange factor.
  Evidence (PMID 32203420; Homo sapiens, HEK-293 cell): We therefore developed a screening-compatible live-cell imaging assay, using FRET-based biosensors for the prototype GTPases RHOA, RAC1 and CDC4215,19,20 (Extended Data Fig. 2 and Supplementary Note 1) We found catalytic activities for 45/75 RhoGEFs and 48/63 RhoGAPs  Our data thus not only reveal extensive promiscuity among regulators, but also that the inactivating RhoGAPs are less selective than the activating RhoGEFs (p-value=0.02)(Supplementary Table 2).

ARHGEF4 (Rho guanine nucleotide exchange factor 4) up-regulates the activity of RHOA as a guanine nucleotide exchange factor.
  Evidence (PMID 32203420; Homo sapiens, HEK-293 cell): We therefore developed a screening-compatible live-cell imaging assay, using FRET-based biosensors for the prototype GTPases RHOA, RAC1 and CDC4215,19,20 (Extended Data Fig. 2 and Supplementary Note 1) We found catalytic activities for 45/75 RhoGEFs and 48/63 RhoGAPs  Our data thus not only reveal extensive promiscuity among regulators, but also that the inactivating RhoGAPs are less selective than the activating RhoGEFs (p-value=0.02)(Supplementary Table 2).

ARHGEF5 (Rho guanine nucleotide exchange factor 5) up-regulates the activity of RHOA as a guanine nucleotide exchange factor.
  Evidence (PMID 32203420; Homo sapiens, HEK-293 cell): We therefore developed a screening-compatible live-cell imaging assay, using FRET-based biosensors for the prototype GTPases RHOA, RAC1 and CDC4215,19,20 (Extended Data Fig. 2 and Supplementary Note 1) We found catalytic activities for 45/75 RhoGEFs and 48/63 RhoGAPs  Our data thus not only reveal extensive promiscuity among regulators, but also that the inactivating RhoGAPs are less selective than the activating RhoGEFs (p-value=0.02)(Supplementary Table 2).

ECT2 (Protein ECT2) up-regulates the activity of RHOA as a guanine nucleotide exchange factor.
  Evidence (PMID 32203420; Homo sapiens, HEK-293 cell): We therefore developed a screening-compatible live-cell imaging assay, using FRET-based biosensors for the prototype GTPases RHOA, RAC1 and CDC4215,19,20 (Extended Data Fig. 2 and Supplementary Note 1) We found catalytic activities for 45/75 RhoGEFs and 48/63 RhoGAPs  Our data thus not only reveal extensive promiscuity among regulators, but also that the inactivating RhoGAPs are less selective than the activating RhoGEFs (p-value=0.02)(Supplementary Table 2).

MCF2 (Proto-oncogene DBL) up-regulates the activity of RHOA as a guanine nucleotide exchange factor.
  Evidence (PMID 32203420; Homo sapiens, HEK-293 cell): We therefore developed a screening-compatible live-cell imaging assay, using FRET-based biosensors for the prototype GTPases RHOA, RAC1 and CDC4215,19,20 (Extended Data Fig. 2 and Supplementary Note 1) We found catalytic activities for 45/75 RhoGEFs and 48/63 RhoGAPs  Our data thus not only reveal extensive promiscuity among regulators, but also that the inactivating RhoGAPs are less selective than the activating RhoGEFs (p-value=0.02)(Supplementary Table 2).

MCF2L (Guanine nucleotide exchange factor DBS) up-regulates the activity of RHOA as a guanine nucleotide exchange factor.
  Evidence (PMID 32203420; Homo sapiens, HEK-293 cell): We therefore developed a screening-compatible live-cell imaging assay, using FRET-based biosensors for the prototype GTPases RHOA, RAC1 and CDC4215,19,20 (Extended Data Fig. 2 and Supplementary Note 1) We found catalytic activities for 45/75 RhoGEFs and 48/63 RhoGAPs  Our data thus not only reveal extensive promiscuity among regulators, but also that the inactivating RhoGAPs are less selective than the activating RhoGEFs (p-value=0.02)(Supplementary Table 2).

NET1 (Neuroepithelial cell-transforming gene 1 protein) up-regulates the activity of RHOA as a guanine nucleotide exchange factor.
  Evidence (PMID 32203420; Homo sapiens): We therefore developed a screening-compatible live-cell imaging assay, using FRET-based biosensors for the prototype GTPases RHOA, RAC1 and CDC4215,19,20 (Extended Data Fig. 2 and Supplementary Note 1) We found catalytic activities for 45/75 RhoGEFs and 48/63 RhoGAPs  Our data thus not only reveal extensive promiscuity among regulators, but also that the inactivating RhoGAPs are less selective than the activating RhoGEFs (p-value=0.02)(Supplementary Table 2).

NGEF (Ephexin-1) up-regulates the activity of RHOA as a guanine nucleotide exchange factor.
  Evidence (PMID 32203420; Homo sapiens, HEK-293 cell): We therefore developed a screening-compatible live-cell imaging assay, using FRET-based biosensors for the prototype GTPases RHOA, RAC1 and CDC4215,19,20 (Extended Data Fig. 2 and Supplementary Note 1) We found catalytic activities for 45/75 RhoGEFs and 48/63 RhoGAPs  Our data thus not only reveal extensive promiscuity among regulators, but also that the inactivating RhoGAPs are less selective than the activating RhoGEFs (p-value=0.02)(Supplementary Table 2).

PLEKHG5 (Pleckstrin homology domain-containing family G member 5) up-regulates the activity of RHOA as a guanine nucleotide exchange factor.
  Evidence (PMID 32203420; Homo sapiens, HEK-293 cell): We therefore developed a screening-compatible live-cell imaging assay, using FRET-based biosensors for the prototype GTPases RHOA, RAC1 and CDC4215,19,20 (Extended Data Fig. 2 and Supplementary Note 1) We found catalytic activities for 45/75 RhoGEFs and 48/63 RhoGAPs  Our data thus not only reveal extensive promiscuity among regulators, but also that the inactivating RhoGAPs are less selective than the activating RhoGEFs (p-value=0.02)(Supplementary Table 2).

PLEKHG6 (Pleckstrin homology domain-containing family G member 6) up-regulates the activity of RHOA as a guanine nucleotide exchange factor.
  Evidence (PMID 32203420; Homo sapiens, HEK-293 cell): We therefore developed a screening-compatible live-cell imaging assay, using FRET-based biosensors for the prototype GTPases RHOA, RAC1 and CDC4215,19,20 (Extended Data Fig. 2 and Supplementary Note 1) We found catalytic activities for 45/75 RhoGEFs and 48/63 RhoGAPs  Our data thus not only reveal extensive promiscuity among regulators, but also that the inactivating RhoGAPs are less selective than the activating RhoGEFs (p-value=0.02)(Supplementary Table 2).

PREX2 (Phosphatidylinositol 3,4,5-trisphosphate-dependent Rac exchanger 2 protein) up-regulates the activity of RHOA as a guanine nucleotide exchange factor.
  Evidence (PMID 32203420; Homo sapiens, HEK-293 cell): We therefore developed a screening-compatible live-cell imaging assay, using FRET-based biosensors for the prototype GTPases RHOA, RAC1 and CDC4215,19,20 (Extended Data Fig. 2 and Supplementary Note 1) We found catalytic activities for 45/75 RhoGEFs and 48/63 RhoGAPs  Our data thus not only reveal extensive promiscuity among regulators, but also that the inactivating RhoGAPs are less selective than the activating RhoGEFs (p-value=0.02)(Supplementary Table 2).

RASGRF2 (Ras-specific guanine nucleotide-releasing factor 2) up-regulates the activity of RHOA as a guanine nucleotide exchange factor.
  Evidence (PMID 32203420; Homo sapiens): We therefore developed a screening-compatible live-cell imaging assay, using FRET-based biosensors for the prototype GTPases RHOA, RAC1 and CDC4215,19,20 (Extended Data Fig. 2 and Supplementary Note 1) We found catalytic activities for 45/75 RhoGEFs and 48/63 RhoGAPs  Our data thus not only reveal extensive promiscuity among regulators, but also that the inactivating RhoGAPs are less selective than the activating RhoGEFs (p-value=0.02)(Supplementary Table 2).

VAV1 (Proto-oncogene vav) up-regulates the activity of RHOA as a guanine nucleotide exchange factor.
  Evidence (PMID 32203420; Homo sapiens, HEK-293 cell): We therefore developed a screening-compatible live-cell imaging assay, using FRET-based biosensors for the prototype GTPases RHOA, RAC1 and CDC4215,19,20 (Extended Data Fig. 2 and Supplementary Note 1) We found catalytic activities for 45/75 RhoGEFs and 48/63 RhoGAPs  Our data thus not only reveal extensive promiscuity among regulators, but also that the inactivating RhoGAPs are less selective than the activating RhoGEFs (p-value=0.02)(Supplementary Table 2).

VAV2 (Guanine nucleotide exchange factor VAV2) up-regulates the activity of RHOA as a guanine nucleotide exchange factor.
  Evidence (PMID 32203420; Homo sapiens, HEK-293 cell): We therefore developed a screening-compatible live-cell imaging assay, using FRET-based biosensors for the prototype GTPases RHOA, RAC1 and CDC4215,19,20 (Extended Data Fig. 2 and Supplementary Note 1) We found catalytic activities for 45/75 RhoGEFs and 48/63 RhoGAPs  Our data thus not only reveal extensive promiscuity among regulators, but also that the inactivating RhoGAPs are less selective than the activating RhoGEFs (p-value=0.02)(Supplementary Table 2).

VAV3 (Guanine nucleotide exchange factor VAV3) up-regulates the activity of RHOA as a guanine nucleotide exchange factor.
  Evidence (PMID 32203420; Homo sapiens, HEK-293 cell): We therefore developed a screening-compatible live-cell imaging assay, using FRET-based biosensors for the prototype GTPases RHOA, RAC1 and CDC4215,19,20 (Extended Data Fig. 2 and Supplementary Note 1) We found catalytic activities for 45/75 RhoGEFs and 48/63 RhoGAPs  Our data thus not only reveal extensive promiscuity among regulators, but also that the inactivating RhoGAPs are less selective than the activating RhoGEFs (p-value=0.02)(Supplementary Table 2).

ERK1/2 (protein family: MAPK3, MAPK1) up-regulates the activity of RHOA by phosphorylation at Ser88 (LMCFSIDsPDSLENI), Thr100 (ENIPEKWtPEVKHFC).
  Evidence (PMID 26816343; Chlorocebus aethiops, COS-7 cell): We have recently reported that Rac1 is phosphorylated on threonine 108 (108T) by extracellular signal-regulated kinases (ERK) in response to epidermal growth factor (EGF) stimulation. Here, we provide evidence that RhoA is phosphorylated by ERK on 88S and 100T in response to EGF stimulation.

PRKCE (Protein kinase C epsilon type) up-regulates the activity of RHOA by phosphorylation at Ser188 (ARRGKKKsGCLVL), Thr127 (DLRNDEHtRRELAKM).
  Evidence (PMID 24191200; Homo sapiens): Our laboratory reported that PKCepsilon modulates RhoA activity in HNSCC presumably through posttranslation phosphorylation . Phosphopeptide mapping revealed that PKCepsilon phosphorylates RhoA at T127 and S188.

DRAM2 (DNA damage-regulated autophagy modulator protein 2) increases the expression of RHOA by transcriptional regulation (indirect).
  Evidence (PMID 30755245; Homo sapiens): Here, we show that DRAM2 may act as an oncogenic regulator in non-small cell lung cancer (NSCLC). Furthermore, DRAM2 overexpression increased the expression of proteins RAC1, RHOA, RHOC, ROCK1, and decreased RHOB expression, all of which are cell migration factors.

KCTD10 (BTB/POZ domain-containing adapter for CUL3-mediated RhoA degradation protein 3) down-regulates the quantity of RHOA by binding.
  Evidence (PMID 19782033; Homo sapiens): BACURDs form ubiquitin ligase complexes, which selectively ubiquitinate RhoA, with Cul3. Our studies reveal a previously unknown mechanism for controlling RhoA degradation and regulating RhoA function in various biological contexts, which involves a Cul3/BACURD ubiquitin ligase complex.

KCTD13 (BTB/POZ domain-containing adapter for CUL3-mediated RhoA degradation protein 1) down-regulates the quantity of RHOA by binding.
  Evidence (PMID 19782033; Homo sapiens): BACURDs form ubiquitin ligase complexes, which selectively ubiquitinate RhoA, with Cul3. Our studies reveal a previously unknown mechanism for controlling RhoA degradation and regulating RhoA function in various biological contexts, which involves a Cul3/BACURD ubiquitin ligase complex.

TNFAIP1 (BTB/POZ domain-containing adapter for CUL3-mediated RhoA degradation protein 2) down-regulates the quantity of RHOA by binding.
  Evidence (PMID 19782033; Homo sapiens): BACURDs form ubiquitin ligase complexes, which selectively ubiquitinate RhoA, with Cul3. Our studies reveal a previously unknown mechanism for controlling RhoA degradation and regulating RhoA function in various biological contexts, which involves a Cul3/BACURD ubiquitin ligase complex.

ARAP2 (Arf-GAP with Rho-GAP domain, ANK repeat and PH domain-containing protein 2) down-regulates the activity of RHOA as a GTPase-activating protein.
  Evidence (PMID 32203420; Homo sapiens): We therefore developed a screening-compatible live-cell imaging assay, using FRET-based biosensors for the prototype GTPases RHOA, RAC1 and CDC4215,19,20 (Extended Data Fig. 2 and Supplementary Note 1) We found catalytic activities for 45/75 RhoGEFs and 48/63 RhoGAPs  Our data thus not only reveal extensive promiscuity among regulators, but also that the inactivating RhoGAPs are less selective than the activating RhoGEFs (p-value=0.02)(Supplementary Table 2).

ARHGAP1 (Rho GTPase-activating protein 1) down-regulates the activity of RHOA as a GTPase-activating protein.
  Evidence (PMID 32203420; Homo sapiens, HEK-293 cell): We therefore developed a screening-compatible live-cell imaging assay, using FRET-based biosensors for the prototype GTPases RHOA, RAC1 and CDC4215,19,20 (Extended Data Fig. 2 and Supplementary Note 1) We found catalytic activities for 45/75 RhoGEFs and 48/63 RhoGAPs  Our data thus not only reveal extensive promiscuity among regulators, but also that the inactivating RhoGAPs are less selective than the activating RhoGEFs (p-value=0.02)(Supplementary Table 2).

ARHGAP10 (Rho GTPase-activating protein 10) down-regulates the activity of RHOA as a GTPase-activating protein.
  Evidence (PMID 32203420; Homo sapiens): We therefore developed a screening-compatible live-cell imaging assay, using FRET-based biosensors for the prototype GTPases RHOA, RAC1 and CDC4215,19,20 (Extended Data Fig. 2 and Supplementary Note 1) We found catalytic activities for 45/75 RhoGEFs and 48/63 RhoGAPs  Our data thus not only reveal extensive promiscuity among regulators, but also that the inactivating RhoGAPs are less selective than the activating RhoGEFs (p-value=0.02)(Supplementary Table 2).

ARHGAP11A (Rho GTPase-activating protein 11A) down-regulates the activity of RHOA as a GTPase-activating protein.
  Evidence (PMID 32203420; Homo sapiens, HEK-293 cell): We therefore developed a screening-compatible live-cell imaging assay, using FRET-based biosensors for the prototype GTPases RHOA, RAC1 and CDC4215,19,20 (Extended Data Fig. 2 and Supplementary Note 1) We found catalytic activities for 45/75 RhoGEFs and 48/63 RhoGAPs  Our data thus not only reveal extensive promiscuity among regulators, but also that the inactivating RhoGAPs are less selective than the activating RhoGEFs (p-value=0.02)(Supplementary Table 2).

ARHGAP11B (Inactive Rho GTPase-activating protein 11B) down-regulates the activity of RHOA as a GTPase-activating protein.
  Evidence (PMID 32203420; Homo sapiens, HEK-293 cell): We therefore developed a screening-compatible live-cell imaging assay, using FRET-based biosensors for the prototype GTPases RHOA, RAC1 and CDC4215,19,20 (Extended Data Fig. 2 and Supplementary Note 1) We found catalytic activities for 45/75 RhoGEFs and 48/63 RhoGAPs  Our data thus not only reveal extensive promiscuity among regulators, but also that the inactivating RhoGAPs are less selective than the activating RhoGEFs (p-value=0.02)(Supplementary Table 2).

ARHGAP19 (Rho GTPase-activating protein 19) down-regulates the activity of RHOA as a GTPase-activating protein.
  Evidence (PMID 32203420; Homo sapiens, HEK-293 cell): We therefore developed a screening-compatible live-cell imaging assay, using FRET-based biosensors for the prototype GTPases RHOA, RAC1 and CDC4215,19,20 (Extended Data Fig. 2 and Supplementary Note 1) We found catalytic activities for 45/75 RhoGEFs and 48/63 RhoGAPs  Our data thus not only reveal extensive promiscuity among regulators, but also that the inactivating RhoGAPs are less selective than the activating RhoGEFs (p-value=0.02)(Supplementary Table 2).

ARHGAP20 (Rho GTPase-activating protein 20) down-regulates the activity of RHOA as a GTPase-activating protein.
  Evidence (PMID 32203420; Homo sapiens, HEK-293 cell): We therefore developed a screening-compatible live-cell imaging assay, using FRET-based biosensors for the prototype GTPases RHOA, RAC1 and CDC4215,19,20 (Extended Data Fig. 2 and Supplementary Note 1) We found catalytic activities for 45/75 RhoGEFs and 48/63 RhoGAPs  Our data thus not only reveal extensive promiscuity among regulators, but also that the inactivating RhoGAPs are less selective than the activating RhoGEFs (p-value=0.02)(Supplementary Table 2).

ARHGAP21 (Rho GTPase-activating protein 21) down-regulates the activity of RHOA as a GTPase-activating protein.
  Evidence (PMID 32203420; Homo sapiens, HEK-293 cell): We therefore developed a screening-compatible live-cell imaging assay, using FRET-based biosensors for the prototype GTPases RHOA, RAC1 and CDC4215,19,20 (Extended Data Fig. 2 and Supplementary Note 1) We found catalytic activities for 45/75 RhoGEFs and 48/63 RhoGAPs  Our data thus not only reveal extensive promiscuity among regulators, but also that the inactivating RhoGAPs are less selective than the activating RhoGEFs (p-value=0.02)(Supplementary Table 2).

ARHGAP22 (Rho GTPase-activating protein 22) down-regulates the activity of RHOA as a GTPase-activating protein.
  Evidence (PMID 32203420; Homo sapiens): We therefore developed a screening-compatible live-cell imaging assay, using FRET-based biosensors for the prototype GTPases RHOA, RAC1 and CDC4215,19,20 (Extended Data Fig. 2 and Supplementary Note 1) We found catalytic activities for 45/75 RhoGEFs and 48/63 RhoGAPs  Our data thus not only reveal extensive promiscuity among regulators, but also that the inactivating RhoGAPs are less selective than the activating RhoGEFs (p-value=0.02)(Supplementary Table 2).

ARHGAP23 (Rho GTPase-activating protein 23) down-regulates the activity of RHOA as a GTPase-activating protein.
  Evidence (PMID 32203420; Homo sapiens, HEK-293 cell): We therefore developed a screening-compatible live-cell imaging assay, using FRET-based biosensors for the prototype GTPases RHOA, RAC1 and CDC4215,19,20 (Extended Data Fig. 2 and Supplementary Note 1) We found catalytic activities for 45/75 RhoGEFs and 48/63 RhoGAPs  Our data thus not only reveal extensive promiscuity among regulators, but also that the inactivating RhoGAPs are less selective than the activating RhoGEFs (p-value=0.02)(Supplementary Table 2).

ARHGAP26 (Rho GTPase-activating protein 26) down-regulates the activity of RHOA as a GTPase-activating protein.
  Evidence (PMID 32203420; Homo sapiens, HEK-293 cell): We therefore developed a screening-compatible live-cell imaging assay, using FRET-based biosensors for the prototype GTPases RHOA, RAC1 and CDC4215,19,20 (Extended Data Fig. 2 and Supplementary Note 1) We found catalytic activities for 45/75 RhoGEFs and 48/63 RhoGAPs  Our data thus not only reveal extensive promiscuity among regulators, but also that the inactivating RhoGAPs are less selective than the activating RhoGEFs (p-value=0.02)(Supplementary Table 2).

ARHGAP28 (Rho GTPase-activating protein 28) down-regulates the activity of RHOA as a GTPase-activating protein.
  Evidence (PMID 32203420; Homo sapiens, HEK-293 cell): We therefore developed a screening-compatible live-cell imaging assay, using FRET-based biosensors for the prototype GTPases RHOA, RAC1 and CDC4215,19,20 (Extended Data Fig. 2 and Supplementary Note 1) We found catalytic activities for 45/75 RhoGEFs and 48/63 RhoGAPs  Our data thus not only reveal extensive promiscuity among regulators, but also that the inactivating RhoGAPs are less selective than the activating RhoGEFs (p-value=0.02)(Supplementary Table 2).

ARHGAP29 (Rho GTPase-activating protein 29) down-regulates the activity of RHOA as a GTPase-activating protein.
  Evidence (PMID 32203420; Homo sapiens, HEK-293 cell): We therefore developed a screening-compatible live-cell imaging assay, using FRET-based biosensors for the prototype GTPases RHOA, RAC1 and CDC4215,19,20 (Extended Data Fig. 2 and Supplementary Note 1) We found catalytic activities for 45/75 RhoGEFs and 48/63 RhoGAPs  Our data thus not only reveal extensive promiscuity among regulators, but also that the inactivating RhoGAPs are less selective than the activating RhoGEFs (p-value=0.02)(Supplementary Table 2).

ARHGAP30 (Rho GTPase-activating protein 30) down-regulates the activity of RHOA as a GTPase-activating protein.
  Evidence (PMID 32203420; Homo sapiens): We therefore developed a screening-compatible live-cell imaging assay, using FRET-based biosensors for the prototype GTPases RHOA, RAC1 and CDC4215,19,20 (Extended Data Fig. 2 and Supplementary Note 1) We found catalytic activities for 45/75 RhoGEFs and 48/63 RhoGAPs  Our data thus not only reveal extensive promiscuity among regulators, but also that the inactivating RhoGAPs are less selective than the activating RhoGEFs (p-value=0.02)(Supplementary Table 2).

ARHGAP31 (Rho GTPase-activating protein 31) down-regulates the activity of RHOA as a GTPase-activating protein.
  Evidence (PMID 32203420; Homo sapiens, HEK-293 cell): We therefore developed a screening-compatible live-cell imaging assay, using FRET-based biosensors for the prototype GTPases RHOA, RAC1 and CDC4215,19,20 (Extended Data Fig. 2 and Supplementary Note 1) We found catalytic activities for 45/75 RhoGEFs and 48/63 RhoGAPs  Our data thus not only reveal extensive promiscuity among regulators, but also that the inactivating RhoGAPs are less selective than the activating RhoGEFs (p-value=0.02)(Supplementary Table 2).

ARHGAP35 (Rho GTPase-activating protein 35) down-regulates the activity of RHOA as a GTPase-activating protein.
  Evidence (PMID 32203420; Homo sapiens, HEK-293 cell): We therefore developed a screening-compatible live-cell imaging assay, using FRET-based biosensors for the prototype GTPases RHOA, RAC1 and CDC4215,19,20 (Extended Data Fig. 2 and Supplementary Note 1) We found catalytic activities for 45/75 RhoGEFs and 48/63 RhoGAPs  Our data thus not only reveal extensive promiscuity among regulators, but also that the inactivating RhoGAPs are less selective than the activating RhoGEFs (p-value=0.02)(Supplementary Table 2).

ARHGAP40 (Rho GTPase-activating protein 40) down-regulates the activity of RHOA as a GTPase-activating protein.
  Evidence (PMID 32203420; Homo sapiens, HEK-293 cell): We therefore developed a screening-compatible live-cell imaging assay, using FRET-based biosensors for the prototype GTPases RHOA, RAC1 and CDC4215,19,20 (Extended Data Fig. 2 and Supplementary Note 1) We found catalytic activities for 45/75 RhoGEFs and 48/63 RhoGAPs  Our data thus not only reveal extensive promiscuity among regulators, but also that the inactivating RhoGAPs are less selective than the activating RhoGEFs (p-value=0.02)(Supplementary Table 2).

ARHGAP5 (Rho GTPase-activating protein 5) down-regulates the activity of RHOA as a GTPase-activating protein.
  Evidence (PMID 32203420; Homo sapiens, HEK-293 cell): We therefore developed a screening-compatible live-cell imaging assay, using FRET-based biosensors for the prototype GTPases RHOA, RAC1 and CDC4215,19,20 (Extended Data Fig. 2 and Supplementary Note 1) We found catalytic activities for 45/75 RhoGEFs and 48/63 RhoGAPs  Our data thus not only reveal extensive promiscuity among regulators, but also that the inactivating RhoGAPs are less selective than the activating RhoGEFs (p-value=0.02)(Supplementary Table 2).

ARHGAP6 (Rho GTPase-activating protein 6) down-regulates the activity of RHOA as a GTPase-activating protein.
  Evidence (PMID 32203420; Homo sapiens, HEK-293 cell): We therefore developed a screening-compatible live-cell imaging assay, using FRET-based biosensors for the prototype GTPases RHOA, RAC1 and CDC4215,19,20 (Extended Data Fig. 2 and Supplementary Note 1) We found catalytic activities for 45/75 RhoGEFs and 48/63 RhoGAPs  Our data thus not only reveal extensive promiscuity among regulators, but also that the inactivating RhoGAPs are less selective than the activating RhoGEFs (p-value=0.02)(Supplementary Table 2).

ARHGAP8 (Rho GTPase-activating protein 8) down-regulates the activity of RHOA as a GTPase-activating protein.
  Evidence (PMID 32203420; Homo sapiens, HEK-293 cell): We therefore developed a screening-compatible live-cell imaging assay, using FRET-based biosensors for the prototype GTPases RHOA, RAC1 and CDC4215,19,20 (Extended Data Fig. 2 and Supplementary Note 1) We found catalytic activities for 45/75 RhoGEFs and 48/63 RhoGAPs  Our data thus not only reveal extensive promiscuity among regulators, but also that the inactivating RhoGAPs are less selective than the activating RhoGEFs (p-value=0.02)(Supplementary Table 2).

DYNLL1 (Dynein light chain 1, cytoplasmic) down-regulates the activity of RHOA as a GTPase-activating protein.
  Evidence (PMID 32203420; Homo sapiens, HEK-293 cell): We therefore developed a screening-compatible live-cell imaging assay, using FRET-based biosensors for the prototype GTPases RHOA, RAC1 and CDC4215,19,20 (Extended Data Fig. 2 and Supplementary Note 1) We found catalytic activities for 45/75 RhoGEFs and 48/63 RhoGAPs  Our data thus not only reveal extensive promiscuity among regulators, but also that the inactivating RhoGAPs are less selective than the activating RhoGEFs (p-value=0.02)(Supplementary Table 2).

GMIP (GEM-interacting protein) down-regulates the activity of RHOA as a GTPase-activating protein.
  Evidence (PMID 32203420; Homo sapiens, HEK-293 cell): We therefore developed a screening-compatible live-cell imaging assay, using FRET-based biosensors for the prototype GTPases RHOA, RAC1 and CDC4215,19,20 (Extended Data Fig. 2 and Supplementary Note 1) We found catalytic activities for 45/75 RhoGEFs and 48/63 RhoGAPs  Our data thus not only reveal extensive promiscuity among regulators, but also that the inactivating RhoGAPs are less selective than the activating RhoGEFs (p-value=0.02)(Supplementary Table 2).

MYO9A (Unconventional myosin-IXa) down-regulates the activity of RHOA as a GTPase-activating protein.
  Evidence (PMID 32203420; Homo sapiens, HEK-293 cell): We therefore developed a screening-compatible live-cell imaging assay, using FRET-based biosensors for the prototype GTPases RHOA, RAC1 and CDC4215,19,20 (Extended Data Fig. 2 and Supplementary Note 1) We found catalytic activities for 45/75 RhoGEFs and 48/63 RhoGAPs  Our data thus not only reveal extensive promiscuity among regulators, but also that the inactivating RhoGAPs are less selective than the activating RhoGEFs (p-value=0.02)(Supplementary Table 2).

MYO9B (Unconventional myosin-IXb) down-regulates the activity of RHOA as a GTPase-activating protein.
  Evidence (PMID 32203420; Homo sapiens, HEK-293 cell): We therefore developed a screening-compatible live-cell imaging assay, using FRET-based biosensors for the prototype GTPases RHOA, RAC1 and CDC4215,19,20 (Extended Data Fig. 2 and Supplementary Note 1) We found catalytic activities for 45/75 RhoGEFs and 48/63 RhoGAPs  Our data thus not only reveal extensive promiscuity among regulators, but also that the inactivating RhoGAPs are less selective than the activating RhoGEFs (p-value=0.02)(Supplementary Table 2).

STARD13 (StAR-related lipid transfer protein 13) down-regulates the activity of RHOA as a GTPase-activating protein.
  Evidence (PMID 32203420; Homo sapiens, HEK-293 cell): We therefore developed a screening-compatible live-cell imaging assay, using FRET-based biosensors for the prototype GTPases RHOA, RAC1 and CDC4215,19,20 (Extended Data Fig. 2 and Supplementary Note 1) We found catalytic activities for 45/75 RhoGEFs and 48/63 RhoGAPs  Our data thus not only reveal extensive promiscuity among regulators, but also that the inactivating RhoGAPs are less selective than the activating RhoGEFs (p-value=0.02)(Supplementary Table 2).

STARD8 (StAR-related lipid transfer protein 8) down-regulates the activity of RHOA as a GTPase-activating protein.
  Evidence (PMID 32203420; Homo sapiens, HEK-293 cell): We therefore developed a screening-compatible live-cell imaging assay, using FRET-based biosensors for the prototype GTPases RHOA, RAC1 and CDC4215,19,20 (Extended Data Fig. 2 and Supplementary Note 1) We found catalytic activities for 45/75 RhoGEFs and 48/63 RhoGAPs  Our data thus not only reveal extensive promiscuity among regulators, but also that the inactivating RhoGAPs are less selective than the activating RhoGEFs (p-value=0.02)(Supplementary Table 2).

TAGAP (T-cell activation Rho GTPase-activating protein) down-regulates the activity of RHOA as a GTPase-activating protein.
  Evidence (PMID 32203420; Homo sapiens, HEK-293 cell): We therefore developed a screening-compatible live-cell imaging assay, using FRET-based biosensors for the prototype GTPases RHOA, RAC1 and CDC4215,19,20 (Extended Data Fig. 2 and Supplementary Note 1) We found catalytic activities for 45/75 RhoGEFs and 48/63 RhoGAPs  Our data thus not only reveal extensive promiscuity among regulators, but also that the inactivating RhoGAPs are less selective than the activating RhoGEFs (p-value=0.02)(Supplementary Table 2).

BCR-ABL (fusion protein) down-regulates the activity of RHOA by phosphorylation at Tyr34 (KDQFPEVyVPTVFEN), Tyr66 (DTAGQEDyDRLRPLS).
  Evidence (PMID 23027962; Homo sapiens, HeLa cell): When these RhoA mutants were coexpressed with Bcr-Abl, phosphorylation levels of Y34F and Y66F RhoA mutants dramatically decreased to 32% and 17%, respectively. As expected, when Y34 and Y66 were both mutated to phenylalanine, phosphorylation was completely abolished. Together, these observations indicate that Y34 and Y66 are the two predominant phosphorylation sites, and that the Src kinase and Bcr-Abl are the two candidate kinases that may phosphorylate these sites. In contrast to active RhoA, RhoAQ63L(Y34,66E) had a dramatic decrease in RBD binding. This binding fraction was even lower than that of WT RhoA, suggesting phosphorylation at these sites could have a negative effect on RhoA activity

PRKACA (cAMP-dependent protein kinase catalytic subunit alpha) down-regulates the activity of RHOA by phosphorylation at Ser188 (ARRGKKKsGCLVL).
  Evidence (PMID 12654918; Mus musculus): PKA phosphorylates RhoA on Ser188. the addition of a negative charge to Ser188 is sufficient to diminish both RhoA activation and activity within the context of a cell.

SRC (Proto-oncogene tyrosine-protein kinase Src) down-regulates the activity of RHOA by phosphorylation at Tyr66 (DTAGQEDyDRLRPLS), Tyr34 (KDQFPEVyVPTVFEN).
  Evidence (PMID 23027962; Homo sapiens, HeLa cell): When these RhoA mutants were coexpressed with Bcr-Abl, phosphorylation levels of Y34F and Y66F RhoA mutants dramatically decreased to 32% and 17%, respectively. As expected, when Y34 and Y66 were both mutated to phenylalanine, phosphorylation was completely abolished. Together, these observations indicate that Y34 and Y66 are the two predominant phosphorylation sites, and that the Src kinase and Bcr-Abl are the two candidate kinases that may phosphorylate these sites. In contrast to active RhoA, RhoAQ63L(Y34,66E) had a dramatic decrease in RBD binding. This binding fraction was even lower than that of WT RhoA, suggesting phosphorylation at these sites could have a negative effect on RhoA activity

CUL3 (Cullin-3) destabilizes RHOA by ubiquitination.
  Evidence (PMID 19782033; Homo sapiens): BACURDs form ubiquitin ligase complexes, which selectively ubiquitinate RhoA, with Cul3. Our studies reveal a previously unknown mechanism for controlling RhoA degradation and regulating RhoA function in various biological contexts, which involves a Cul3/BACURD ubiquitin ligase complex.

PARD6/SMURF1 (complex: SMURF1, PARD6A) down-regulates RHOA by ubiquitination.
  Evidence (PMID 15761148; Homo sapiens): The Par6-Smurf1 complex then mediates the localized ubiquitination of RhoA to enable the TGF_-dependent dissolution of tight junctions during EMT.